Pathway figure: Metabolic pathways involved in glucose, fructose, and xylose catabolism in B
Paper: Flux Connections Between Gluconate Pathway, Glycolysis, and Pentose–Phosphate Pathway During Carbohydrate Metabolism in Bacillus megaterium QM B1551. Julie A. Wushensky, et al. Front Microbiol. 2018;9:2789. PMC6262346, F1
Automatic matches of the figure's words to Homo sapiens gene names (unchecked): XYLB, RPIA, RPE, TKT

Caption: Schematic of metabolic pathways involved in glucose, fructose, and xylose catabolism in B. megaterium QM B1551. The following pathways are emphasized: gluconate pathway (in red), the Entner–Doudoroff (ED) pathway (in blue), the Embden–Meyerhof–Parnas (EMP) pathway (in light green), the pentose–phosphate (PP) pathway (in black), the fructose uptake pathway (in dark green), and the xylose uptake pathway (in orange). The gene annotated corresponding to each metabolic enzyme is placed next to the respective reaction arrow. The information for the network was compiled from the KEGG database (; ) and MetaCyc database (). The metabolite abbreviations are as follows: GDL, glucono-1,5-lactone; G6P, glucose-6-phosphate; 6-PGL, 6-phosphogluconolactone; 6P-gluconate, 6-phosphogluconate; KDPG, 2-keto-3-deoxy-6-phosphogluconate; Ru5P, ribulose 5-phosphate; Xu5P, xylulose 5-phosphate; S7P, sedoheptulose 7-phosphate; E4P, erythrose 4-phosphate; F6P, fructose 6-phosphate; FBP, fructose 1,6-bisphosphate; DHAP, dihydroxyacetone-3-phosphate; GAP, glyceraldehyde 3-phosphate; 1,3-bisPG, 1,3-biphosphoglycerate; 3PG, 3-phosphoglycerate; 2PG, 2-phosphoglycerate; PEP, phosphoenolpyruvate. The enzymes corresponding to the gene annotations are as follows: amyD, carbohydrate ABC transporter permease AmyD; ptsG, PTS system glucose-specific transporter subunit IIBC; ptsH, phosphocarrier protein HPr; ptsI, PTS system transporter I; gdh, glucose 1-dehydrogenase; pgi, glucose-6-phosphate isomerase; gntK, gluconate kinase; BMQ_1157, fructokinase; xylT, xylose permease; xylA, D-xylose isomerase; xylB, xylokinase; BMQ_0309, 6-phosphogluconolactonase; BMQ_3633, 2-dehydro-3-deoxyphosphogluconate aldolase; fruA, PTS system fructose-specific II subunit IIA; fruB, PTS system fructose-specific II subunit IIB; zwf, glucose-6-phosphate 1-dehydrogenase; gntZ, phosphogluconate dehydrogenase; rpe, ribulose-phosphate 3-epimerase; rpiA, ribose 5-phosphate isomerase A; tkt, transketolase; tal, transaldolase; pfk, 6-phosphofructokinase; fbp, fructose-1,6-bisphosphatase; fba, fructose-1,6-bisphosphate aldolase; tpiA, triosephosphate isomerase; gap, glyceraldehyde-3-phosphate dehydrogenase; pgk, phosphoglycerate kinase; pgm, phosphoglucomutase; eno, enolase; pgy, pyruvate kinase.
